# Glutamate [NMDA] receptor subunit epsilon-4 (gene GRIN2D, UniProt O15399, HMDBP01645, locus 19q13.1-qter); also called EB11, N-methyl D-aspartate receptor subtype 2D, NMDAR2D, NR2D

Organism: Homo sapiens
Location: Cell membrane; Multi-pass membrane protein; Multi-pass membrane protein; Cell junction; synapse; postsynaptic cell membrane
General function: Involved in ionotropic glutamate receptor activity
Specific function: NMDA receptor subtype of glutamate-gated ion channels with high calcium permeability and voltage-dependent sensitivity to magnesium. Mediated by glycine
Domains: ANF_receptor (PF01094), Lig_chan (PF00060), SBP_bac_3 (PF00497)

## Associated metabolites
Calcium; Magnesium; Loperamide; L-Glutamic acid (PMID 17139284, 17016423, 11755246, 8886398, 9417820); Meperidine (PMID 10735801); Orphenadrine (PMID 17139284, 17016423, 8788072)

## Gene Ontology
Component: outer membrane-bounded periplasmic space; periplasmic space; membrane; cell part
Function: ionotropic glutamate receptor activity; glutamate receptor activity; extracellular-glutamate-gated ion channel activity; excitatory extracellular ligand-gated ion channel activity; extracellular ligand-gated ion channel activity; ligand-gated ion channel activity; ion channel activity; ion transmembrane transporter activity; substrate-specific transmembrane transporter activity; transmembrane transporter activity; transmembrane receptor activity; receptor activity; transporter activity; signal transducer activity; molecular transducer activity
Process: ion transport; transport; establishment of localization

## References
PMID 16959974, PMID 15057824, PMID 9489750